Relations of Homo sapiens LRRK1 in HumanCyc, through Pathway Commons
These relations were computed from reaction records, so a cited paper may support only one of the underlying steps.

LRRK1 catalyses a step that follows the step catalysed by OGA [PMID 11788610].